Tryparedoxin disulfide (cpd16465) in ModelSEED biochemistry

formula C8H13O2, charge -1, mass 141.0

KEGG C16664

Formed in:
- 2 H+ + ROOH + Tryparedoxin <=> H2O + ROH + Tryparedoxin disulfide (rxn12050, EC 1.11.1.-, 1.11.1.15)
Consumed in:
- TSH + Tryparedoxin disulfide <=> 2 H+ + TSST + Tryparedoxin (rxn12051)
- H2O + 2'-Deoxyribonucleoside diphosphate + Tryparedoxin disulfide <=> 2 H+ + Ribonucleoside diphosphate + Tryparedoxin (rxn12053, EC 1.17.4.1)